Relations of Homo sapiens KIAA1191 in Comparative Toxicogenomics Database, through Pathway Commons
This database curates links between chemicals and genes. Its gene-to-gene pairs are inferred by rule, often only because both genes are linked to the same chemical, so the cited papers may not show a direct effect.

KIAA1191 has its expression controlled by NOG [PMID 27188386].
KIAA1191 has its state changed by ABCB1 [PMID 25728017, 28903495]; ALAD [PMID 16341691, 19515364, 20510440, 28903495, 30025905, 30081045]; ALDH2 [PMID 28212632, 28903495]; BACH1 [PMID 28903495, 36096218]; GCLM [PMID 25728017, 28903495]; GSTT1 [PMID 25728017, 28903495]; HECTD4 [PMID 28212632, 28903495]; MT2A [PMID 22005883, 28903495]; MYL2 [PMID 28212632, 28903495]; SLC11A2 [PMID 25483413, 28903495]; SLC4A7 [PMID 17687451, 28903495]; STIM1 [PMID 24953315, 28903495]; TRPC1 [PMID 24953315, 28903495]; VDR [PMID 19515364, 20692022, 23433214, 28903495].
KIAA1191 is affected by FR900359 [PMID 37730182]; Resveratrol [PMID 23557933]; acrolein [PMID 32699268]; alpha-pinene [PMID 32699268]; aristolochic acid A [PMID 33212167]; benzo[a]pyrene [PMID 27901495]; coumestrol [PMID 19167446]; diazinon [PMID 22964155]; dorsomorphin [PMID 27188386]; doxorubicin [PMID 29803840]; lead(0) [PMID 28903495]; ozone [PMID 32699268, 35430440]; paracetamol [PMID 22230336]; trichostatin A [PMID 28542535]; valproic acid [PMID 23179753, 25979313, 26272509, 27188386]; volatile organic compound [PMID 32699268].